A compound

## Properties
  Formula: C37H66O7
  Exact mass: 622.4809
  Mol weight: 622.9157

## Classification
  Lipids > PK  Polyketides > PK03 Annonaceae acetogenins

The compound described above: Squamocin
KEGG compound C08545

## Cross-references
  CAS: 120298-30-8
  PubChem: 10738
  ChEBI: 9246
  KNApSAcK: C00001323
  NIKKAJI: J458.692A
